ORGANIC_SOLUTE_COTRANSPORTERS_PUTATIVE_SUGAR_TRANSPORTER_FAMILY
Arabidopsis thaliana, PlantGSEA

Organic Solute Cotransporters ,Putative sugar transporter family

Collection: other

Genes (48):
- STP9 (sugar transporter 9)
- AT1G54730 (Major facilitator superfamily protein)
- AT5G17010 (Major facilitator superfamily protein)
- AT5G59250 (Major facilitator superfamily protein)
- STP7 (sugar transporter protein 7)
- PMT5 (polyol/monosaccharide transporter 5)
- PMT1 (polyol/monosaccharide transporter 1)
- STP12 (sugar transporter protein 12)
- AT3G05400 (Major facilitator superfamily protein)
- AT4G04760 (Major facilitator superfamily protein)
- AT1G05030 (Major facilitator superfamily protein)
- AT2G18480 (Major facilitator superfamily protein)
- INT3 (nositol transporter 3)
- SFP2 (Major facilitator superfamily protein)
- INT2 (inositol transporter 2)
- AT4G04750 (Major facilitator superfamily protein)
- AT1G34580 (Major facilitator superfamily protein)
- SGB1 (Major facilitator superfamily protein)
- STP4 (sugar transporter 4)
- STP11 (sugar transporter 11)
- STP2 (sugar transporter 2)
- AT3G05150 (Major facilitator superfamily protein)
- AT2G20780 (Major facilitator superfamily protein)
- STP1 (sugar transporter 1)
- ESL1 (ERD (early response to dehydration) six-like 1)
- AT1G67300 (Major facilitator superfamily protein)
- SFP1 (Major facilitator superfamily protein)
- AT2G48020 (Major facilitator superfamily protein)
- INT1 (inositol transporter 1)
- AT3G20460 (Major facilitator superfamily protein)
- ERD6 (Major facilitator superfamily protein)
- AT5G18840 (Major facilitator superfamily protein)
- STP14 (sugar transporter 14)
- INT4 (inositol transporter 4)
- ERDL6 (Major facilitator superfamily protein)
- PGLCT (plastidic GLC translocator)
- PMT6 (Major facilitator superfamily protein)
- AT5G26250 (Major facilitator superfamily protein)
- PMT2 (polyol/monosaccharide transporter 2)
- AT3G05160 (Major facilitator superfamily protein)
- AT1G08890 (Major facilitator superfamily protein)
- STP6 (sugar transporter 6)
- MSS1 (Major facilitator superfamily protein)
- AT3G19940 (Major facilitator superfamily protein)
- VGT1 (vacuolar glucose transporter 1)
- AT5G61520 (Major facilitator superfamily protein)
- AT1G19450 (Major facilitator superfamily protein)
- AT1G08900 (Major facilitator superfamily protein)
